Reaction: Octadecynoyl-ACP (MNXM147243) [side 1] = Octadecynoyl-ACP (MNXM147243) [side 2]
Mass and charge balanced. Transport between compartments.
Compounds:
- Octadecynoyl-ACP (MNXM147243; seedM:cpd15271)

The same reaction in each source database:
- ModelSEED: Octadecynoyl-ACP [outside] = Octadecynoyl-ACP [inside]

Names: fatty-acyl-ACP mitochondrial transport; FA182ACPtm; fatty-acyl-ACP transport

Source identifiers: ModelSEED rxn09756
MetaNetX MNXR136117
